Pathway figure: Genomic Approach to Delineating the Occurrence of Scoliosis in Arthrogryposis Multiplex Congenita
Paper: A Genomic Approach to Delineating the Occurrence of Scoliosis in Arthrogryposis Multiplex Congenita. Xenia Latypova, et al. Genes (Basel). 2021 Jul;12(7):1052. PMC8305424, F3a
Automatic matches of the figure's words to Homo sapiens gene names (unchecked): ACTA1, ACTA2, ACTB, ACTC1, ACTG1, ACTG2, GIT1, PXN, PXDN, PFN1, PFN2, PFN3, PFN4, SERPINA3, FHL5, ACOT7, ACTBL2, POTEKP, POTEM, APP, SUCLA2, ACTN1, ACTN2, ACTN3, ACTN4, VCL, IRF6, LBP, EHHADH, RPSA, ETV5, EZR, RDX, MSN, FLNA, RHOA, MYLK, MYLK2, MYLK3, PML, MYL1, MYL3, MYL4, MYL6, MYL6B, MYL10, MYL12A, MYL12B, MYL2, MYL5, MYL7, MYL9, MYL11, APC, PROC, MYH14, MYO6, MYO10, MYO16, MYO19, MYH1, MYH10, MYH11, MYH13, MYH15, MYH16, MYH2, MYH3, MYH4, MYH6, MYH7, MYH7B, MYH8, MYH9, MYO1A, MYO1B, MYO1C, MYO1D, MYO1E, MYO1F, MYO1G, MYO1H, MYO3A, MYO3B, MYO5A, MYO5B, MYO5C, MYO7A, MYO7B, MYO9A, MYO9B, MYO15A, MYO15B, MYO18A, MYO18B, FN1, CRK, TRIO, CSE1L, CTNND1, BCAR1, TMX2-CTNND1, CFL1, AKT1, RAC1, RAC2, RAC3, RHOG, LIMK1, GSN, PDGFA, PDGFB, PDGFC, PDGFD, SHC1, SHC2, SHC3, SHC4, GRB2, MAP2K7, MAP2K1, MAP2K2, KRAS, HRAS, NRAS, EPHB2, MAPK1, MAPK3, WASF2, CRISP1, RERE, MANF, ARFRP1, EGF, NCKAP1, CYFIP2, BRK1, WASF1, GNG12, CDC42, WASL, ACTR2, ANGPTL2, AICDA, DIAPH3, BAIAP2, DIAPH1, DBF4B

Caption: Two examples representative of pathway analysis of the final gene set by Ingenuity Pathway Analysis (QIAGEN). (A) Actin cytoskeleton signaling canonical pathway. Genes that are part of the AMC-SC list are shown in purple. (B) Highest score pathway predicted by IPA connecting the largest number of gene list members. Solid lines indicate direct interaction between genes while dotted lines symbolize indirect connection. Molecule shapes indicate gene functions, legends can be found here: https://qiagen.secure.force.com/KnowledgeBase/KnowledgeIPAPage?id=kA41i000000L5rTCAS (accessed on Wednesday 13 January 2021).
